Ligand: DS-1971a
Type: synthetic organic

Targets:
1. Nav1.7 [SCN9A] (inhibitor, inhibition, selective; pIC50 7.6; human; PMID 32392056)
2. Nav1.7 [Scn9a] (inhibitor, inhibition; pIC50 7.6; mouse; PMID 32392056)